Organism: Cronobacter sakazakii (strain ATCC BAA-894) (Enterobacter sakazakii)

Member: Altronate oxidoreductase, gene uxaB (ESA_01824), UniProt A7MPR2, EC 1.1.1.58
  D-altronate + NAD(+) = keto-D-tagaturonate + NADH + H(+) [RHEA:17813]
  Evidence for the pathway: by sequence model
Member: Uronate isomerase, gene uxaC (ESA_03503), UniProt A7MIR9, EC 5.3.1.12
  D-glucuronate = D-fructuronate [RHEA:13049]
  aldehydo-D-galacturonate = keto-D-tagaturonate [RHEA:27702]
  Evidence for the pathway: by sequence model
Member: Mannonate dehydratase, gene uxuA (ESA_01068), UniProt A7MLL8, EC 4.2.1.8
  D-mannonate = 2-dehydro-3-deoxy-D-gluconate + H2O [RHEA:20097]
  Cofactors: Fe(2+), Mn(2+)
  Function: Catalyzes the dehydration of D-mannonate.
  Evidence for the pathway: by sequence model

Pathway: pentose and glucuronate interconversion (carbohydrate metabolism) in Cronobacter sakazakii (strain ATCC BAA-894) (Enterobacter sakazakii).
